AEN (Homo sapiens): relations recorded in Comparative Toxicogenomics Database

AEN is affected by 17beta-estradiol [PMID 23019147, 31614463]; Delta(9)-tetrahydrocannabinol [PMID 29691375]; Lactic Acid [PMID 30851411]; N(alpha)-methyl-L-tryptophan [PMID 31054353]; N-Nitrosopyrrolidine [PMID 32234424]; S-(1,2-dichlorovinyl)-L-cysteine [PMID 35811015]; Vitamin E [PMID 19244175]; Zinc deficiency [PMID 18593933]; acrolein [PMID 32699268]; aflatoxin B1 [PMID 19770486, 20106945, 21632981, 22100608, 23385219, 23630614 and 2 more]; all-trans-retinoic acid [PMID 33167477]; alpha-pinene [PMID 32699268]; antimycin A [PMID 33512557]; aristolochic acid A [PMID 33212167]; azoxystrobin [PMID 33512557]; beauvericin [PMID 29203277]; benzo[a]pyrene [PMID 19770486, 20064835, 20106945, 21569818, 21632981, 21964900 and 4 more]; benzo[a]pyrene diol epoxide I [PMID 19150397]; buprofezin [PMID 36287832]; butanal [PMID 26079696]; carbamazepine [PMID 25979313]; cisplatin [PMID 33545341]; copper(II) sulfate [PMID 19549813]; cyclosporin A [PMID 20106945, 25562108]; cylindrospermopsin [PMID 24921660].
AEN is affected by deguelin [PMID 33512557]; diethyl maleate [PMID 33545341]; diuron [PMID 35967413]; doxorubicin [PMID 29803840]; ethyl methanesulfonate [PMID 23649840]; formaldehyde [PMID 23649840]; hydroquinone [PMID 23416264]; lipopolysaccharide [PMID 35811015]; methyl methanesulfonate [PMID 23649840]; nickel atom [PMID 24768652, 25583101]; ozone [PMID 28652203, 32699268]; phenobarbital [PMID 19159669]; quercetin [PMID 21632981]; ribonucleotide; silicon dioxide [PMID 25351596]; trichostatin A [PMID 28542535]; tunicamycin [PMID 22378314]; urethane [PMID 28818685]; valproic acid [PMID 17292431, 25979313, 29154799]; volatile organic compound [PMID 32699268].